Subunit: RAB2A
Organism: Homo sapiens

Complexes listed under this subunit:
1. RAB2A x4 [PDB; PDB:1z0a]